Reaction: UDP + Losartan-M4 (glucuronide derivative) = UDP-alpha-D-glucuronate + losartan carboxylic acid
Mass and charge balanced.

The same reaction in each source database:
- BiGG: UDP C9H11N2O12P2 + Losartan-M4 (glucuronide derivative) = UDP-D-glucuronate + Losartan-E3174/ losartan-M6

Names: Glucuronidation of losartan-M6 to losartan-M4 in hepatocytes

Source identifiers: BiGG LSTNM4hr
MetaNetX MNXR159464
